Organism: Bos taurus
Type: enzyme
EC: 3.2.1.17
General function: Involved in lysozyme activity
Specific function: Lysozymes have primarily a bacteriolytic function; those in tissues and body fluids are associated with the monocyte-macrophage system and enhance the activity of immunoagents.

Associated metabolites:
N-Acetyl-D-glucosamine; Chitin

Protein: Lysozyme C, non-stomach isozyme (gene LYS, UniProt P80189, BMDBP00704)